EC 1.10.3.3: L-ascorbate oxidase (BRENDA) (part 4 of 4)
Reaction: 4 L-ascorbate + O2 = 4 monodehydroascorbate + 2 H2O

Protein in Beta vulgaris subsp. vulgaris: A0A0J8EGV0 [Pradedova 2021]
Substrates and products in Beta vulgaris subsp. vulgaris: 2,6-dichloroindophenol + O2 -> oxidized 2,6-dichloroindophenol + H2O [Pradedova 2021]; 4 L-ascorbate + O2 -> 4 monodehydroascorbate + 2 H2O [Pradedova 2021]
Localisation in Beta vulgaris subsp. vulgaris: leucoplast [Pradedova 2021]; vacuole (ascorbate oxidase activity is is higher in vacuoles than in leucoplasts) [Pradedova 2021]
Source tissue in Beta vulgaris subsp. vulgaris: root (taproot) [Pradedova 2021]
pH optimum in Beta vulgaris subsp. vulgaris: 6 (substrate: 4 L-ascorbate) [Pradedova 2021]; 7.5 (substrate: 2,6-dichloroindophenol) [Pradedova 2021]

Protein in Brassica oleracea var. italica: studied in [Munyaka 2010]
Substrates and products in Brassica oleracea var. italica: 2 L-ascorbic acid + O2 -> 2 L-dehydroascorbic acid + 2 H2O [Munyaka 2010]
Function in Brassica oleracea var. italica: physiological function (AAO plays a major role in the initial phase (oxidation of L-ascorbic acid to dehydroascorbic acid) of vitamin C degradation in broccoli) [Munyaka 2010]
Source tissue in Brassica oleracea var. italica: floret (broccoli florets show higher AAO activity compared to stalks) [Munyaka 2010]; stem (broccoli stalks show lower AAO activity compared to florets) [Munyaka 2010]
Thermal stability in Brassica oleracea var. italica: 50-80 °C (during thermal treatments for 10 min, AAO in broccoli florets and stalks is stable until around 50°C. A 10 min thermal treatment at 80°C almost completely inactivates AAO. AAO inactivation is irreversible since no increase in activity is observed when extracts of thermal treated broccoli are stored at 4°C for 24 h) [Munyaka 2010]
Names used in Brassica oleracea var. italica: AAO [Munyaka 2010]

Protein in Aplysia californica: studied in [Kim 2006]
Natural substrates and products in Aplysia californica: 2 L-ascorbic acid + O2 -> 2 L-dehydroascorbic acid + 2 H2O [Kim 2006]
Substrates and products in Aplysia californica: ascorbic acid interferes with the realtime measurement of neuronal NO, an important gaseous neurotransmitter, by use of diaminofluoresceins, which act as receptors for NO, ascorbic acid reduces N2O3, the reaction intermediate of NO oxidation, while dehydroascorbic acid competes with NO for the receptors, while ascorbic acid inhibits the binding between NO and diaminofluoresceins, overview [Kim 2006]
Source tissue in Aplysia californica: mouth (homogenates of the mouth area) [Kim 2006]
Application in Aplysia californica: analysis (the enzyme is required in NO measurements to eliminates the interference of ascorbic acid and/or dehydroascorbic acid in the assays, overview) [Kim 2006]
Names used in Aplysia californica: ascorbate oxidase [Kim 2006]

Protein in Acremonium sp. HI-25: studied in [Murata 2006, Murata 2007]; HI-25 [Murata 2008]
Natural substrates and products in Acremonium sp. HI-25: 2 L-ascorbic acid + O2 -> 2 L-dehydroascorbic acid + 2 H2O [Murata 2006]
Substrates and products in Acremonium sp. HI-25: 2,6-dichloroindophenol + O2 -> oxidized 2,6-dichloroindophenol + H2O (2,6-dichloroindophenol is an effective electron-transfer mediator for the enzyme, while ferrocyanide and cytochrome c are poor mediators) [Murata 2006]; the active site binding pocket of ascorbate oxidase is specific for ascorbate10 and the electron transfer of ascorbate oxidase is strongly dependent on the nature of the electron donor, overview [Murata 2006]; the oxidative activity of ascorbate oxidase is dominated by the highly selective substrate-binding affinity based on electrostatic interaction beyond the one-electron redox potential difference between type 1 copper site of ascorbate oxidase and substrate [Murata 2008]

Protein in Pleurotus ostreatus NFFA2: studied in [Lee 2009]
Substrates and products in Pleurotus ostreatus NFFA2: 2 L-ascorbic acid + O2 -> 2 L-dehydroascorbic acid + 2 H2O [Lee 2009]; 5-methyl-5-O-(alpha-D-glucopyranosyl)-D-erythroascorbic acid + O2 -> ? + H2O2 [Lee 2009]; 5-methyl-5-O-(alpha-D-xylopyranosyl)-D-erythroascorbic acid + O2 -> ? + H2O2 [Lee 2009]; 5-O-(alpha-D-glucopyranosyl)-D-erythroascorbic acid + O2 -> ? + H2O2 [Lee 2009]; 5-O-(alpha-D-xylopyranosyl)-D-erythroascorbic acid + O2 -> ? + H2O2 [Lee 2009]

Protein in Daucus carota: cultivars Nantes, White Belgian, Solar Yellow, Nutri Red and Purple Haze [Leong 2015]; cultivar Nantes [Leong 2014]
Natural substrates and products in Daucus carota: L-ascorbate + O2 -> monodehydroascorbate + H2O [Leong 2015, Leong 2014]
Source tissue in Daucus carota: root [Leong 2015, Leong 2014]
Names used in Daucus carota: AAO [Leong 2015, Leong 2014]

Protein in Sinapis alba: white mustard [Leaper 1989]
Activators (+) in Sinapis alba: far red light (7fold increase in activity after exposure to far red light for 36 h, suggesting post-translational control of activity by phytochrome) [Leaper 1989]
Source tissue in Sinapis alba: cotyledon [Leaper 1989]; seed [Leaper 1989]

Protein in Aspergillus flavus ATCC 200026: studied in [Braunschmid 2020]
Substrates and products in Aspergillus flavus ATCC 200026: 2,2'-azino-bis(3-ethylbenzothiazoline-6-sulfonic acid) + O2 -> ? [Braunschmid 2020]; 4 L-ascorbate + O2 -> 4 monodehydroascorbate + 2 H2O [Braunschmid 2020]; syringaldezine and guaiacol are not oxidized [Braunschmid 2020]

Protein in Mangifera indica: cv. Keitt [Gomez 2008]
Purification in Mangifera indica: ammonium sulfate fractionation [Gomez 2008]
Names used in Mangifera indica: ascorbate oxidase [Gomez 2008]

Protein in Psidium guajava: cv. Paloma [Gomez 2008]
Purification in Psidium guajava: ammonium sulfate fractionation [Gomez 2008]
Names used in Psidium guajava: ascorbate oxidase [Gomez 2008]

Protein in Cucumis sp.: studied in [Hoshi 2007]
Stability in Cucumis sp.: ascorbate oxidase is alternately deposited with Au nanoparticles and forms a layer-by-layer membrane on a Pt electrode. The enzyme activities remain even after the deposition. The oxidation current of ascorbic acid (0.1 mM) decreases to 36% for the (ascorbate oxidase/Au)1 modified electrode, and to 19% for the (ascorbate oxidase/Au)10 modified electrode [Hoshi 2007]

Protein in Solanum lycopersicum West Virginia 106: AO (Q4VDN6) [Garchery 2013]
Natural substrates and products in Solanum lycopersicum West Virginia 106: 4 L-ascorbate + O2 -> 4 monodehydroascorbate + 2 H2O [Garchery 2013]

Protein in Acremonium HI-25: sp. HI-25 [Hirose 1994]

References:
[Leaper 1989] Leaper, L.; Newbury, H.J. Phytochrome control of the accumulation and rate of synthesis of ascorbate oxidase in mustard cotyledons (1989), Plant Sci., 64, 79-90.
[Hirose 1994] Hirose, J.; Sakurai, T.; Imamura, K.; Watanabe, H.; Iwamoto, H.; Hiromi, K.; Itoh, H.; Shin, T.; Murao, S. Characterization of ascorbate oxidase from Acremonium sp. HI-25 (1994), J. Biochem., 115, 811-813.
[Kim 2006] Kim, W.S.; Ye, X.; Rubakhin, S.S.; Sweedler, J.V. Measuring nitric oxide in single neurons by capillary electrophoresis with laser-induced fluorescence: use of ascorbate oxidase in diaminofluorescein measurements (2006), Anal. Chem., 78, 1859-1865.
[Murata 2006] Murata, K.; Sugihara, M.; Nakamura, N.; Ohno, H. Ascorbate oxidase-catalyzed electrochemical reduction of dioxygen using 2,6-dichloroindophenol as an electron-transfer mediator (2006), Chem. Lett., 35, 1232-1233.
[Murata 2008] Murata, K.; Nakamura, N.; Ohno, H. Elucidation of the factors affecting the oxidative activity of Acremonium sp. HI-25 ascorbate oxidase by an electrochemical approach (2008), Biochem. Biophys. Res. Commun., 367, 457-461.
[Murata 2007] Murata, K.; Nakamura, N.; Ohno, H. Direct electron transfer reaction of ascorbate oxidase immobilized by a self-assembled monolayer and polymer membrane combined system (2007), Electroanalysis, 19, 530-534.
[Hoshi 2007] Hoshi, T.; Sagae, N.; Daikuhara, K.; Anzai, J. Multilayer membranes via layer-by-layer deposition of ascorbate oxidase and Au nanoparticles on the Pt electrode for reduction of oxidation current derived from ascorbate (2007), Talanta, 71, 644-647.
[Lee 2009] Lee, S.R.; Joo, W.J.; Baek, Y.U.; Lee, Y.K.; Yu, S.W.; Kim, Y.R.; Chay, K.O.; Cho, S.H.; Rang, S.O. Intracellular substrates of a heme-containing ascorbate oxidase in Pleurotus ostreatus (2009), J. Microbiol., 47, 178-186.
[Gomez 2008] Gomez, M.; Lajolo, F. Ascorbic acid metabolism in fruits: Activity of enzymes involved in synthesis and degradation during ripening in mango and guava (2008), J. Sci. Food Agric., 88, 756-762.
[Munyaka 2010] Munyaka, A.W.; Makule, E.E.; Oey, I.; Van Loey, A.; Hendrickx, M. Thermal stability of L-ascorbic acid and ascorbic acid oxidase in broccoli (Brassica oleracea var. italica) (2010), J. Food Sci., 75, C336-C340.
[Garchery 2013] Garchery, C.; Gest, N.; Do, P.T.; Alhagdow, M.; Baldet, P.; Menard, G.; Rothan, C.; Massot, C.; Gautier, H.; Aarrouf, J.; Fernie, A.R.; Stevens, R. A diminution in ascorbate oxidase activity affects carbon allocation and improves yield in tomato under water deficit (2013), Plant Cell Environ., 36, 159-175.
[Leong 2015] Leong, S.; Oey, I.; Burritt, D. A Novel strategy using pulsed electric fields to modify the thermostability of ascorbic acid oxidase in different carrot cultivars (2015), Food Bioproc. Technol., 8, 811-823 .
[Leong 2014] Leong, S.; Oey, I. Effect of pulsed electric field treatment on enzyme kinetics and thermostability of endogenous ascorbic acid oxidase in carrots (Daucus carota cv. Nantes) (2014), Food Chem., 146, 538-547 .
[Braunschmid 2020] Braunschmid, V.; Fuerst, S.; Perz, V.; Zitzenbacher, S.; Hoyo, J.; Fernandez-Sanchez, C.; Tzanov, T.; Steinkellner, G.; Gruber, K.; Nyanhongo, G.S.; Ribitsch, D.; Guebitz, G.M. A fungal ascorbate oxidase with unexpected laccase activity (2020), Int. J. Mol. Sci., 21, 5754 .
[Pradedova 2021] Pradedova, E.; Nimaeva, O.; Semenova, N.; Salyaev, R. Comparative study on redox state of ascorbic acid and ascorbate oxidase activity in vacuoles and leucoplasts of red beet taproots during physiological dormancy (2021), Russ. J. Plant Physiol., 68, 74-84 .